Reactions and enzymes of one metabolic pathway
1. hydrogen sulfide + 3 oxidized ferredoxin + 3 H2O = sulfite + 3 reduced ferredoxin + 6 H+
   enzyme: assimilatory sulfite reductase (ferredoxin) (EC 1.8.7.1) [Arabidopsis thaliana SIR]
   note: natural substrates
   ids: KEGG R00859; MetaCyc SULFITE-REDUCTASE-FERREDOXIN-RXN; SABIO-RK 1195; BRENDA BR40346,BS461616
2. ATP + sulfate = diphosphate + adenylyl sulfate
   enzyme: sulfate adenylyltransferase (EC 2.7.7.4) [Homo sapiens PAPSS1, PAPSS2; Mus musculus Papss1, Papss2; Saccharomyces cerevisiae S288C MET3; Escherichia coli K-12 cysD, cysN; Arabidopsis thaliana APS1, APS2, APS3, APS4; Bacillus subtilis subsp. subtilis str. 168 sat, yitA]
   note: natural substrates
   ids: KEGG R00529; MetaCyc SULFATE-ADENYLYLTRANS-RXN; SABIO-RK 947; BRENDA BR47884
3. adenosine 3',5'-bisphosphate + sulfite + thioredoxin disulfide = 3'-phosphoadenylyl sulfate + thioredoxin
   enzyme: phosphoadenylyl-sulfate reductase (thioredoxin) (EC 1.8.4.8) [Saccharomyces cerevisiae S288C MET16; Escherichia coli K-12 cysH]
   note: natural substrates, generic
   ids: KEGG R02021; MetaCyc 1.8.4.8-RXN; BRENDA BR15888
4. ATP + adenylyl sulfate = ADP + 3'-phosphoadenylyl sulfate
   enzyme: adenylyl-sulfate kinase (EC 2.7.1.25) [Homo sapiens PAPSS1, PAPSS2; Mus musculus Papss1, Papss2; Saccharomyces cerevisiae S288C MET14; Escherichia coli K-12 cysC; Arabidopsis thaliana APK1, APK2, APK3, APK4; Bacillus subtilis subsp. subtilis str. 168 cysC, yisZ]
   note: natural substrates
   ids: KEGG R00509; MetaCyc ADENYLYLSULFKIN-RXN; SABIO-RK 237; BRENDA BR47764
Gene names in square brackets are Swiss-Prot proteins with that EC number.

Pathway: assimilatory sulfate reduction IV (MetaCyc pathway; reactions matched in BKMS-react)